CTP biosynthesis via salvage pathway in Oceanobacillus iheyensis (strain DSM 14371 / CIP 107618 / JCM 11309 / KCTC 3954 / HTE831)

Class: Pyrimidine metabolism

Sub-pathway: CTP from cytidine
Step 1 of 3: Uridine kinase, gene udk (OB2003), UniProt Q8EPT5, EC 2.7.1.48
  uridine + ATP = UMP + ADP + H(+) [RHEA:16825]
  cytidine + ATP = CMP + ADP + H(+) [RHEA:24674]
  Location: Cytoplasm
  Evidence for the pathway: by sequence model
